Dhx36: innate immunity interactions
Curated in InnateDB. Organism: Mus musculus.

Complex of 4 interactors (physical association). anti bait coimmunoprecipitation, dendritic cell, PMID 21703541
Ddx1 physically interacts with Dhx36 (physical interaction). anti tag coimmunoprecipitation, PMID 21703541
Dhx36 physically interacts with Ddx21 (physical interaction). anti tag coimmunoprecipitation, PMID 21703541
Dhx36 physically interacts with Ticam1 (physical interaction). anti tag coimmunoprecipitation, PMID 21703541